YAK1
Saccharomyces cerevisiae, iPTMnet

Note: the organism is that of the substrates

Substrates (phosphorylation sites) (3):
- DCS1 (5'-(N(7)-methyl 5'-triphosphoguanosine)-(mRNA) diphosphatase): T66 (UniProt); PMID 15240832
- POP2 (CCR4-NOT core DEDD family RNase subunit POP2): T97 (PhosphoGRID); T97 (UniProt); PMID 11358866
- YAK1 (serine/threonine protein kinase YAK1): Y530 (PhosphoGRID); T335 (RLIMS-P); Y530 (RLIMS-P); PMID 10816418, 15665377, 17330950, 18407956, 19684113, 19779198, 20702584, 21255108, 12141686
